MNXR136318: isopentadecanoyl-lipoteichoic acid synthesis (n=24), unlinked, D-alanine substituted

Reaction: 24 D-alanine (MNXM1105731) + 24 ATP (MNXM3) + Isopentadecanoyllipoteichoic acid (n=24), linked, unsubstituted (MNXM5794) = 24 diphosphate (MNXM11) + 24 AMP (MNXM728294) + Isopentadecanoyllipoteichoic acid (n=24), linked, D-alanine substituted (MNXM8770)
Not balanced or not checked.

The same reaction in each source database:
- ModelSEED rxn10322 (isopentadecanoyl-lipoteichoic acid synthesis (n=24), unlinked, D-alanine substituted): 24 ATP + 24 D-Alanine + Isopentadecanoyllipoteichoic acid (n=24), linked, unsubstituted = 24 PPi + 24 AMP + 48 H+ + Isopentadecanoyllipoteichoic acid (n=24), linked, D-alanine substituted
